Exogenous PTH 1-34 Attenuates Impaired Fracture Healing in Endogenous PTH Deficiency Mice via Activating Indian Hedgehog Signaling Pathway and Accelerating Endochondral Ossification
Exogenous PTH 1-34 Attenuates Impaired Fracture Healing in Endogenous PTH Deficiency Mice via Activating Indian Hedgehog Signaling Pathway and Accelerating Endochondral Ossification. Cheng Ma, et al. Front Cell Dev Biol. 2021;9:750878. PMC8766796, F6

The hypothesis model depicts that PTH could increase intracellular cAMP concentrations and activate the signaling transduction of the cAMP/PKA/CREB axis, causing a subsequent increase of the level of phosphorylated CREB, which in turn activated the IHH signaling pathway. IHH further led to increased chondrogenesis in the callus and an enhanced rate of chondrocyte maturation and mineralization and ultimately accelerated the process of fracture healing.

Text mining of the figure suggests these Mus musculus genes: Ihh, Pth, gs, Gs, ac
